Organism: Escherichia coli K-12
Assembly: Heterohexamer

Components:
- bamC (Outer membrane protein assembly factor BamC, UniProt P0A903), 1 copy
- bamE (Outer membrane protein assembly factor BamE, UniProt P0A937), 2 copies
- bamA (Outer membrane protein assembly factor BamA, UniProt P0A940), 1 copy
- bamD (Outer membrane protein assembly factor BamD, UniProt P0AC02), 1 copy
- bamB (Outer membrane protein assembly factor BamB, UniProt P77774), 1 copy

PDB structures: 5d0o, 5d0q
Evidence: physical interaction evidence used in manual assertion (ECO:0000353); intact:EBI-6391630
References: PMID 21586578

Complex: BAM complex
Complex Portal accession: CPX-1923
Also called: OMP complex; Bam; beta-barrel assembly machinery; OMP; outer membrane protein assembly complex; OMP assembly complex

Outer membrane protein assembly complex involved in assembly and insertion of beta-barrel proteins into the outer membrane.

Properties: bamA and bamD are the core component of the assembly machinery. bamA interacts directly with bamB and the bamCDE subcomplex. The C-terminal domain of bamA folds into a beta-barrel, which is composed by 16 beta-strands, while its N-terminal region forms five periplasm-disposed polypeptide transport associated (POTRA) domains. The bamA POTRA domains, surrounded by bamBCDE,form a periplasmic ring that might serve as a docking site for incoming beta-barrel protein precursors. The bamA beta-barrel domain can switch between a closed conformation, in which beta-strands 1 and 16 are partially paired, and an open conformation, where beta-strand 1 rotates with respect to beta-strand 16 opening a lateral gate.

Gene Ontology: membrane (GO:0016020); protein insertion into membrane (GO:0051205); Bam protein complex (GO:1990063); Gram-negative-bacterium-type cell outer membrane assembly (GO:0043165)